KDM4A (lysine (K)-specific demethylase 4A)
Signalling relations curated in SPIKE. Organism: Homo sapiens.

- Member of: KDM4 (family)
- Downstream: KDM4A inhibits (-) BH3 fam by demethylation, acting on BCL2L11 [Allis 2007, PMID 18022353]
- Downstream: KDM4A activates (+) the regulation of H3K36-unmet by H3K36-met by demethylation, acting on H3K36-met [Klose 2006, PMID 16732292]
- Downstream: KDM4A activates (+) AR by physical interaction [Shin 2007, PMID 17555712]
- Downstream: KDM4A activates (+) H1-4 by demethylation [Trojer 2009, PMID 19144645]
- Downstream: KDM4A activates (+) the regulation of H3K9-unmet by H3K9-met by demethylation, acting on H3K9-met [Chen 2010, PMID 20042601]
- Interacts with: H3-4 [PMID 17567753]; H2BC15 (Y2H) [PMID 17145710]; H3C2 [PMID 16415788]; H3C1 [PMID 16603238]; H4C15 [PMID 16415788]